Fatty acid biosynthesis in Chlamydia trachomatis serovar L2b (strain UCH-1/proctitis)

Class: Lipid metabolism

Member: Acyl carrier protein, gene acpP (CTLon_0484), UniProt B0BBL7
  Location: Cytoplasm
  Function: Carrier of the growing fatty acid chain in fatty acid biosynthesis.
  Evidence for the pathway: by sequence model
